Drug: Magnesium pidolate
KEGG drug D08263
Also called: MAG 2 (TN)

## Properties
- Formula: C10H12MgN2O6
- Exact mass: 280.0546
- Mol weight: 280.52

## Efficacy
- Replenisher (magnesium)

## Interactions
- DDI search

## Class
- Gastrointestinal agent
- DG01979  Magnesium containing preparation

## Classification
- Anatomical Therapeutic Chemical (ATC) classification > A ALIMENTARY TRACT AND METABOLISM > A12 MINERAL SUPPLEMENTS > A12C OTHER MINERAL SUPPLEMENTS > A12CC Magnesium > A12CC08 Magnesium pidolate
- Drug groups > Gastrointestinal agent > DG01979  Magnesium containing preparation

## Comment
- ATC code: A12CC08

## Cross-references
- CAS: 62003-27-4
- PubChem: 96024951
